MNXR199385: [methyl-Co(III) methoxylated-aromatic-compound-specific corrinoid protein]--tetrahydromethanopterin methyltransferase

Reaction: 5,6,7,8-tetrahydromethanopterin + a [methyl-Co(III) methoxylated-aromatic-compound-specific corrinoid protein] = 5-methyl-5,6,7,8-tetrahydromethanopterin + a [Co(I) methoxylated-aromatic-compound-specific corrinoid protein] + H(+)
Mass and charge balanced.
Compounds:
- 5,6,7,8-tetrahydromethanopterin (MNXM1103753; chebi:58103), C30H42N6O16P, charge -3, SMILES C[C@@H]1NC2=C(N[C@H]1[C@@H](C)NC1=CC=C(C[C@H](O)[C@H](O)[C@H](O)CO[C@H]3O[C@H](COP(=O)([O-])O[C@@H](CCC(=O)[O-])C(=O)[O-])[C@@H](O)[C@H]3O)C=C1)C(=O)NC(N)=N2
- a [methyl-Co(III) methoxylated-aromatic-compound-specific corrinoid protein] (MNXM1561000; metacycM:Methyl-MtoC-Proteins), C55H82CoN14O9*2, charge 1, SMILES [*]N[C@@H](CC1=CNC=[N+]1[Co-3]123(C)N4C5=C(C)C6=[N+]1C(=CC1=[N+]2C(=C(C)C2=[N+]3[C@@](C)([C@H]4[C@H](CC(N)=O)[C@@]5(C)CCC(=O)NC[C@@H](C)O)[C@@](C)(CC(N)=O)[C@@H]2CCC(N)=O)[C@@](C)(CC(N)=O)[C@@H]1CCC(N)=O)C(C)(C)[C@@H]6CCC(N)=O)C([*])=O
- 5-methyl-5,6,7,8-tetrahydromethanopterin (MNXM1103787; chebi:58116), C31H44N6O16P, charge -3, SMILES C[C@@H]1NC2=C(C(=O)NC(N)=N2)N(C)[C@H]1[C@@H](C)NC1=CC=C(C[C@H](O)[C@H](O)[C@H](O)CO[C@H]2O[C@H](COP(=O)([O-])O[C@@H](CCC(=O)[O-])C(=O)[O-])[C@@H](O)[C@H]2O)C=C1
- a [Co(I) methoxylated-aromatic-compound-specific corrinoid protein] (MNXM1562799; metacycM:Co1-MtoC-Proteins), C54H79CoN14O9*2, charge 0, SMILES [*]N[C@@H](CC1=CNC=[N+]1[Co-4]123N4C5=C(C)C6=[N+]1C(=CC1=[N+]2C(=C(C)C2=[N+]3[C@@](C)([C@H]4[C@H](CC(N)=O)[C@@]5(C)CCC(=O)NC[C@@H](C)O)[C@@](C)(CC(N)=O)[C@@H]2CCC(N)=O)[C@@](C)(CC(N)=O)[C@@H]1CCC(N)=O)C(C)(C)[C@@H]6CCC(N)=O)C([*])=O
- H(+) (MNXM1; mnx:PROTON), H, charge 1, SMILES [H+]
EC numbers: 2.1.1.384 ([methyl-Co(III) methoxylated-aromatic-compound-specific corrinoid protein]--tetrahydromethanopterin methyltransferase)

The same reaction in each source database:
- MetaCyc RXN-22560: a [methyl-Co(III) methoxylated-aromatic-compound-specific corrinoid protein] + tetrahydromethanopterin => a [Co(I) methoxylated-aromatic-compound-specific corrinoid protein] + 5-methyltetrahydromethanopterin + H+
